NNC 711
Rattus norvegicus, Comparative Toxicogenomics Database, MeSH C078793

Effects on cell and tissue processes:
- NNC 711 affects the reaction [[Sodium Chloride deficiency results in increased hypotonic response] which results in increased secretion of gamma-Aminobutyric Acid], in Hippocampus (PMID 11512036)
